Nucleus inner membrane
Organism: Homo sapiens
Source: UniProt location, location

Members (42):
ARL6IP6, ATP1B4, DPY19L2, EMD, FAM169A, FAM209A, FAM209B, IFFO1, IFI27, KCNH1, LBR, LEMD2, LEMD3, LRPPRC, MAJIN, MFSD10, NEMP1, NEMP2, NPAP1, NRM, NUTF2, P2RX6, PLPP6, PTGS2, RNF13, SIGMAR1, SPAG4, SUN1, SUN2, SUN3, SUN5, TERB1, TERB2, TMEM120A, TMEM120B, TMEM201, TMEM43, TMPO, TMX4, TOR1AIP1, UNC50, ZMPSTE24